MNXR95816: R311-RXN

Reaction: acrylamide (MNXM3208) + H2O (WATER) = acrylate (MNXM728199) + NH4(+) (MNXM729302)
Mass and charge balanced.
Compounds:
- acrylamide (MNXM3208; chebi:28619), C3H5NO, charge 0, SMILES C=CC(N)=O
- H2O (WATER; mnx:WATER), H2O, charge 0, SMILES [H]O[H]
- acrylate (MNXM728199; chebi:37080), C3H3O2, charge -1, SMILES C=CC(=O)[O-]
- NH4(+) (MNXM729302; chebi:28938), H4N, charge 1, SMILES [H][N+]([H])([H])[H]
EC numbers: 3.5.1.4 (amidase)

The same reaction in each source database:
- BiGG AMID5 (R311-RXN): Ammonium + Acrylic acid = H2O H2O + Acrylamide
- KEGG R05551: Acrylic acid + Ammonia <=> Acrylamide + H2O
- MetaCyc R311-RXN (Acrylamidase): acrylamide + H2O => ammonium + acrylate
- Rhea 34367: acrylamide + H2O = acrylate + NH4(+)
- SABIO-RK 5156: NH3 + Acrylate = H2O + Acrylamide
- ModelSEED rxn03839 (R05551; Acrylamidase; Amidase): NH3 + Acrylate = H2O + Acrylamide
- ModelSEED rxn30760 (R311-RXN; Acrylamidase; Amidase; reac_607): H2O + Acrylamide = NH3 + Acrylate
- ModelSEED rxn33770 (Amidase; Acrylamidase; rxn1036_m): H2O + Acrylamide = NH3 + Acrylate
- ModelSEED rxn38277 (Acrylamidase; Amidase; R311-RXN.d): H2O + Acrylamide = NH3 + Acrylate
- ModelSEED rxn38278 (Acrylamidase; Amidase; R311-RXN.e): H2O + Acrylamide = NH3 + Acrylate
- ModelSEED rxn43569 (Acrylamidase): H2O + Acrylamide = Acrylate + NH4+
- VMH AMID5: Water + Acrylamide => Ammonium + acrylate
